# Dexamethasone acetate (JAN/USP)
KEGG drug D02174
Also called: Decadronal (TN)

Properties
- Formula: C24H31FO6. H2O
- Exact mass: 452.2210
- Mol weight: 452.51

Efficacy
- Anti-inflammatory, Glucocorticoid receptor agonist

Targets
- NR3C1 (GR)

Pathways of the targets
- Neuroactive ligand-receptor interaction (hsa04080)

Metabolism
- Enzyme: CYP3A4

Interactions
- CYP induction: CYP3A4

Class
- Anti-inflammatory
- DG01955  Corticosteroid
- DG02068  Glucocorticoid
- Metabolizing enzyme substrate
- DG01633  CYP3A/CYP3A4 substrate
- DG02913  CYP3A4 substrate
- Metabolizing enzyme inducer
- DG02853  CYP3A/CYP3A4 inducer
- DG01635  CYP3A4 inducer

Classification
- Anatomical Therapeutic Chemical (ATC) classification > A ALIMENTARY TRACT AND METABOLISM > A01 STOMATOLOGICAL PREPARATIONS > A01A STOMATOLOGICAL PREPARATIONS > A01AC Corticosteroids for local oral treatment > A01AC02 Dexamethasone
- Anatomical Therapeutic Chemical (ATC) classification > C CARDIOVASCULAR SYSTEM > C05 VASOPROTECTIVES > C05A AGENTS FOR TREATMENT OF HEMORRHOIDS AND ANAL FISSURES FOR TOPICAL USE > C05AA Corticosteroids > C05AA09 Dexamethasone
- Anatomical Therapeutic Chemical (ATC) classification > D DERMATOLOGICALS > D07 CORTICOSTEROIDS, DERMATOLOGICAL PREPARATIONS > D07A CORTICOSTEROIDS, PLAIN > D07AB Corticosteroids, moderately potent (group II) > D07AB19 Dexamethasone
- Anatomical Therapeutic Chemical (ATC) classification > D DERMATOLOGICALS > D07 CORTICOSTEROIDS, DERMATOLOGICAL PREPARATIONS > D07X CORTICOSTEROIDS, OTHER COMBINATIONS > D07XB Corticosteroids, moderately potent, other combinations > D07XB05 Dexamethasone
- Anatomical Therapeutic Chemical (ATC) classification > D DERMATOLOGICALS > D10 ANTI-ACNE PREPARATIONS > D10A ANTI-ACNE PREPARATIONS FOR TOPICAL USE > D10AA Corticosteroids, combinations for treatment of acne > D10AA03 Dexamethasone
- Anatomical Therapeutic Chemical (ATC) classification > H SYSTEMIC HORMONAL PREPARATIONS, EXCL. SEX HORMONES AND INSULINS > H02 CORTICOSTEROIDS FOR SYSTEMIC USE > H02A CORTICOSTEROIDS FOR SYSTEMIC USE, PLAIN > H02AB Glucocorticoids > H02AB02 Dexamethasone
- Anatomical Therapeutic Chemical (ATC) classification > R RESPIRATORY SYSTEM > R01 NASAL PREPARATIONS > R01A DECONGESTANTS AND OTHER NASAL PREPARATIONS FOR TOPICAL USE > R01AD Corticosteroids > R01AD03 Dexamethasone
- Anatomical Therapeutic Chemical (ATC) classification > S SENSORY ORGANS > S01 OPHTHALMOLOGICALS > S01B ANTIINFLAMMATORY AGENTS > S01BA Corticosteroids, plain > S01BA01 Dexamethasone
- Anatomical Therapeutic Chemical (ATC) classification > S SENSORY ORGANS > S01 OPHTHALMOLOGICALS > S01C ANTIINFLAMMATORY AGENTS AND ANTIINFECTIVES IN COMBINATION > S01CB Corticosteroids/antiinfectives/mydriatics in combination > S01CB01 Dexamethasone
- Anatomical Therapeutic Chemical (ATC) classification > S SENSORY ORGANS > S02 OTOLOGICALS > S02B CORTICOSTEROIDS > S02BA Corticosteroids > S02BA06 Dexamethasone
- Anatomical Therapeutic Chemical (ATC) classification > S SENSORY ORGANS > S03 OPHTHALMOLOGICAL AND OTOLOGICAL PREPARATIONS > S03B CORTICOSTEROIDS > S03BA Corticosteroids > S03BA01 Dexamethasone
- Classification of Japanese OTC drugs > Agents for integumentary system > 57 Analgesic, antipruritic, astringent, and anti-inflammatory remedies (incl. gel patches)
- Risk category of Japanese OTC drugs > Designated second-class OTC drugs > Inorganic and organic chemicals > Dexamethasone acetate
- Risk category of Japanese OTC drugs > Second-class OTC drugs > Inorganic and organic chemicals > Dexamethasone acetate
- Drug groups > Anti-inflammatory > DG01955  Corticosteroid > DG02068  Glucocorticoid > DG00011  Dexamethasone
- Drug groups > Metabolizing enzyme substrate > DG01633  CYP3A/CYP3A4 substrate > DG02913  CYP3A4 substrate > DG00011  Dexamethasone
- Drug groups > Metabolizing enzyme inducer > DG02853  CYP3A/CYP3A4 inducer > DG01635  CYP3A4 inducer > DG00011  Dexamethasone
- Target-based classification of drugs > Nuclear receptors > Estrogen like receptors > 3-Ketosteroid receptor > NR3C1 (GR)
- Drug metabolizing enzymes and transporters [br08309.html] > Drug metabolizing enzymes

Comment
- ATC code: A01AC02 C05AA09 D07AB19 D07XB05 D10AA03 H02AB02 R01AD03 S01BA01 S01CB01 S02BA06 S03BA01
- Chemical structure group: DG00011
- Product (DG00011): D00292<JP/US> D00975<JP/US> D01510<JP> D01615<JP> D01632<JP> D01948<JP> D07073<JP>

Cross-references
- CAS: 55812-90-3
- PubChem: 7849235
- LigandBox: D02174
